Curated lipid reactions of one Homo sapiens enzyme (SwissLipids):

- 1 O2 + 1 anandamide + 1 FMNH2 => 1 FMN + 1 N-(14,15-epoxy-5Z,8Z,11Z-eicosatrienoyl)-ethanolamine + 1 H2O + 1 H+ [RHEA:53149]

This is CYP4X1 (Cytochrome P450 4X1, Q8N118), Homo sapiens.